Pathway figure: Phosphoinositide signaling pathway at the plasma membrane (PM)
Paper: Cell Wall Integrity Signaling in Saccharomyces cerevisiae. David E. Levin. Microbiol Mol Biol Rev. 2005 Jun;69(2):262-291. PMC1197416, F4

Caption: Phosphoinositide signaling pathway at the plasma membrane (PM). The sequential actions of Stt4 and Mss4 at the cell surface generate PI4,5P2, which recruits Rom2 to the plasma membrane through its PH domain for interaction with the cell surface sensors. The sensors activate Rom2, a GEF for the Rho1 GTPase. Sfk1 appears to be a plasma membrane tethering factor for Stt4. Mss4 cycles between the plasma membrane and the nucleus for reasons that are not yet clear. Yck1 and -2 are plasma membrane-associated casein kinase 1 isoforms that phosphorylate Mss4 and stabilize it at the plasma membrane.
